Pathway: L-tryptophan degradation via pyruvate pathway
Organism: Shigella boydii serotype 18 (strain CDC 3083-94 / BS512)

Class: Amino-acid degradation

Sub-pathway: indole and pyruvate from L-tryptophan
Step 1 of 1: Tryptophanase, gene tnaA (SbBS512_E4214), UniProt B2TUR7, EC 4.1.99.1
  L-tryptophan + H2O = indole + pyruvate + NH4(+) [RHEA:19553]
  Cofactors: pyridoxal 5'-phosphate
  Evidence for the pathway: by sequence model
